p400-associated complex
Homo sapiens, CORUM

Since the authors did not specify ACTL6, we used ACTL6A.

Functions: protein binding; nucleus; DNA topological change; chromosome organization
Purification: affinity chromatography technology
Reference: PMID 11509179

Subunits (6):
- ACTB (actin beta): Actin, cytoplasmic 1
- ACTL6A (actin like 6A): Actin-like protein 6A
- EP400 (E1A binding protein p400): E1A-binding protein p400
- RUVBL1 (RuvB like AAA ATPase 1): RuvB-like 1
- RUVBL2 (RuvB like AAA ATPase 2): RuvB-like 2
- TRRAP (transformation/transcription domain associated protein): Transformation/transcription domain-associated protein
